Mechanisms by which bacteria influence cancer development and progression
HIV, Cancer, and the Microbiota: Common Pathways Influencing Different Diseases. Sabina Herrera, et al. Front Immunol. 2019;10:1466. PMC6610485, Figure 2

Mechanisms by which bacteria influence cancer development and progression. (A) Barrier loss and increased bacterial translocation engages pattern recognition by Toll-like receptors (TLRs) and activation of innate and adaptive responses. The interleukin-23 (IL-23)-IL-17 axis, IL-6, and tumor necrosis factor-α, lead to chronic inflammation mediated by nuclear factor-κB (NF-κB) and signal transducer and activator of transcription 3 (STAT3) activation, favoring tumor progression (). (B) Bacterial virulence-factors promote carcinogenesis by engaging specific host pathways, which plays a decisive role in many malignancies. Fusobacterium nucleatum Fad-A binds host E-cadherin on colonic epithelial cells, and triggers Wnt/β-catenin pathway activation, resulting in increased NF-κB, and ultimately in increased tumor growth (). Other virulence factor such as H.pylori CagA have been widely studied (). (C) Some microorganisms modulate tumorigenesis through specific toxins, which induce host DNA damage. Cytolethal distending toxin (CDT) produced by Gram-negative bacteria, Bacteroides fragilis toxin and Escherichia coli colibactin constitute some of the most studied toxins identified as potential drivers of CRC (). (D) Dietary residues determine the composition and metabolic activity of the microbiota. An imbalanced high-fat, high-meat, low-fiber diet, lead to a greater exposition to secondary bile acids, and protein fermentation metabolites (such as ammonia, phenols, sulfides, and nitrosamines), which have inflammatory and carcinogenic effects ().

Possible Homo sapiens genes, matched automatically to the figure's text: STAT3, CTNNB1, TIGIT
